Complex: SWI/SNF ATP-dependent chromatin remodeling complex, ACTL6A-ARID1B-SMARCA4 variant
Organism: Mus musculus
Complex Portal accession: CPX-1235
Also called: mammalian SWI/SNF complex; BAF ATP-dependent chromatin remodeling complex; SWI/SNF ATP-dependent chromatin remodelling complex; SWI/SNF complex; SWItch/Sucrose Non-Fermentable complex; BAF complex; BRG1-associated factors complex; BRM-associated factors complex; mSWI/SNF complex; SWI/SNF-A complex

An ATP-dependent chromatin remodeling complex which is recruited to tissue- and lineage-specific promoters and enhancers of target genes and then alters chromatin structure. The precise process is undefined but the complex appears to reduce the superhelicity of the promoter region DNA around nucleosomes and may produce short DNA loops that are detached from the the nucleosomes, enabling access to the promoter region for a range of transcription factors and the pre-initiation complex (PIC). The complex also plays a role in double-strand break and nucleotide excision repair mechanisms and in the decatenation of newly replicated sister chromatids, a requirement for proper chromosome segregation during mitosis. Also targeted to chromatin by phosphatidylinositol-4,5-bisphosphate which promotes the complex binding to actin filaments. The complex additionally interacts with a range of nuclear receptors and the vitamin D receptor (Vdr, P48281) via Smarcd subunits. Regulates cell differentiation in several lineages, such as T cells and myocytes, and specific variants exist in embryonic stem cells (esBAF) and neuronal progenitor cells (npBAF). Acts as transcriptional repressor of neuronal genes in non-neuronal cells by interacting with the REST repressor complex and histone deacetylases (HDACs). In this variant of the complex transcriptional activation is probably driven by the presence of the Arid1b subunit. Removes Polycomb repressive complex 1 and 2 (PRC1 & PRC2) resulting in promoter activation via deubiquitination of H2AK119 and demethylation of H3K27. Activates, among others, transcription of oestrogen-responsive genes, glucocorticoid receptor-dependent genes and genes activating the Notch-signalling pathway. The SWI/SNF complexes have been reported as consisting of 8 to 14 subunits. It is likely that the two ATPases, Smarca2/Brm (CPX-1234) and Smarca4/Brg1 (this complex) do not co-occur in the same complex. Smarcd1 (Baf60a) and Smarcd2 (Baf60b) also may not co-occur. The following proteins may be associated with SWI/SNF (BAF) complex variants, with one or more from each family present in any given complex: Dpf2/Baf45d (Q61103), Brd9 (Q3UQU0), Ss18 (Q62280), Bcl11a (Q9QYE3), Bcl11b (Q99PV8), Bcl7a (Q9CXE2), Bcl7b (Q921K9), BCL7C (O08664). Mutations in several subunits affect tissue and developmental processes such as nervous system and cardiac development and maintenance of pluripotency resulting in tumorigenesis or the development of intellectual disorders.

Properties: MW approximately 2 MDa. May contain 2 instances of each subunit as calculated total MW for all subunits is approximately 1 MDa. While the complex is recruited to chromatin by lineage-specific transcription factors it also binds directly to the DNA via several of its subunits, such as Arid1b, Smarcb1 and Smarce1. Smarce1 also has DNA binding-bending activity.

Gene Ontology: regulation of G1/S transition of mitotic cell cycle (GO:2000045); positive regulation of double-strand break repair (GO:2000781); regulation of nucleotide-excision repair (GO:2000819); SWI/SNF complex (GO:0016514); chromatin remodeling (GO:0006338); double-stranded DNA binding (GO:0003690); ATPase activity (GO:0016887); chromatin (GO:0000785); regulation of mitotic metaphase/anaphase transition (GO:0030071); ATP binding (GO:0005524); DNA binding, bending (GO:0008301); phosphatidylinositol-4,5-bisphosphate binding (GO:0005546); positive regulation of cell differentiation (GO:0045597); positive regulation of T cell differentiation (GO:0045582); regulation of transcription from RNA polymerase II promoter (GO:0006357); regulation of G0 to G1 transition (GO:0070316); positive regulation of myoblast differentiation (GO:0045663); ATPase-dependent chromatin remodeler activity (GO:0140658)

Components:
- Arid1b (UniProt E9Q6R4)
- Smarce1 (SWI/SNF-related matrix-associated actin-dependent regulator of chromatin subfamily E member 1, UniProt O54941)
- Actb (Actin, cytoplasmic 1, UniProt P60710)
- Smarcc1 (SWI/SNF complex subunit SMARCC1, UniProt P97496)
- Smarca4 (SWI/SNF-related matrix-associated actin-dependent regulator of chromatin subfamily A member 4, UniProt Q3TKT4)
- Smarcd1 (SWI/SNF-related matrix-associated actin-dependent regulator of chromatin subfamily D member 1, UniProt Q61466)
- Smarcd3 (SWI/SNF-related matrix-associated actin-dependent regulator of chromatin subfamily D member 3, UniProt Q6P9Z1)
- Smarcc2 (SWI/SNF complex subunit SMARCC2, UniProt Q6PDG5)
- Smarcd2 (SWI/SNF-related matrix-associated actin-dependent regulator of chromatin subfamily D member 2, UniProt Q99JR8)
- Smarcb1 (SWI/SNF-related matrix-associated actin-dependent regulator of chromatin subfamily B member 1, UniProt Q9Z0H3)
- Actl6a (Actin-like protein 6A, UniProt Q9Z2N8)

EC: 3.6.4
Evidence: biological system reconstruction evidence based on inference from background scientific knowledge used in manual assertion (ECO:0005547)
References: PMID 11790558, PMID 18809673, PMID 23644491, PMID 11073988, PMID 9843504, PMID 28408647, PMID 10884406, PMID 9845365, PMID 12620226, PMID 28695822